Organism: Plasmodium falciparum 3D7
Source: Malaria Parasite Metabolic Pathways (MPMP)

Roles in the map and the genes that fill them:
- apyrase (EC 3.6.1.5): PF3D7_1431800
- bis(5'-adenosyl)-triphosphatase (EC 3.6.1.29): PF3D7_1436900 (histidine triad protein, putative)
- bis(5'-nucleosyl)-tetraphosphatase (EC 3.6.1.17): PF3D7_0520600 (bis(5'-nucleosyl)-tetraphosphatase [asymmetrical] Ap4A hydrolase)
- Exopolyphosphatase (EC 3.6.1.11): PF3D7_1402000 (conserved Plasmodium protein, unknown function)
- inositol polyphosphate kinase (EC 2.7.1.151): PF3D7_1230200 (vacuolar transporter chaperone, putative, pseudogene)
- Nucleoside diphosphatase (EC 3.6.1.6): PF3D7_1349100 (nucleoside diphosphate hydrolase, putative)
- nucleoside-diphosphatase, putative (EC 3.6.1.6): PF3D7_1322000
- Phosphodiesterase I (EC 3.1.4.1): PF3D7_1106300 (5'-3' exoribonuclease 1, putative)

Pathway name: Catabolism of polyphosphates

Category: Physiology > Other functional processes
